One subsystem of Koduru2022 - Lactobacillus casei LC5 (BioModels MODEL2210190003), a genome-scale metabolic model of Lacticaseibacillus casei: 26 reactions and 22 genes.

1. aromatic amino acid aminotransferase tyrosine, EC 2.6.1.5
   4-Methyl-2-oxopentanoate + L-Tyrosine <-> 3-(4-Hydroxyphenyl)pyruvate + L-Leucine  (cytosol)
   Genes: COBRAProtein444 [BGL52_RS07460]

2. tyrosine transaminase, EC 2.6.1.5
   2-Oxoglutarate + L-Tyrosine <-> 3-(4-Hydroxyphenyl)pyruvate + L-Glutamate  (cytosol)
   Genes: COBRAProtein322 [BGL52_RS07450]

3. aromatic amino acid aminotransferase tyrosine, EC 2.6.1.5
   (S)-3-Methyl-2-oxopentanoate + L-Tyrosine <-> 3-(4-Hydroxyphenyl)pyruvate + L-Isoleucine  (cytosol)
   Genes: COBRAProtein442 [BGL52_RS07465]

4. aromatic amino acid aminotransferase tyrosine, EC 2.6.1.5
   Indolepyruvate + L-Tyrosine <-> 3-(4-Hydroxyphenyl)pyruvate + L-Tryptophan  (cytosol)
   Genes: COBRAProtein324 [BGL52_RS07470]

5. aromatic amino acid aminotransferase tyrosine, EC 2.6.1.5
   Phenylpyruvate + L-Tyrosine <-> 3-(4-Hydroxyphenyl)pyruvate + L-Phenylalanine  (cytosol)
   Genes: COBRAProtein553 [BGL52_RS13550] or COBRAProtein38 [BGL52_RS10855]

6. phenylalanine transaminase, EC 2.6.1.58
   2-Oxoglutarate + L-Phenylalanine <-> L-Glutamate + Phenylpyruvate  (cytosol)
   Genes: COBRAProtein322 [BGL52_RS07450]

7. aromatic amino acid aminotransferase, EC 2.6.1.57
   L-Glutamate + keto-Phenylpyruvate <-> 2-Oxoglutarate + L-Phenylalanine  (cytosol)
   Genes: COBRAProtein38 [BGL52_RS10855] or COBRAProtein553 [BGL52_RS13550]

8. aromatic amino acid aminotransferase phenylalanine, EC 2.6.1.58
   4-Methyl-2-oxopentanoate + L-Phenylalanine <-> L-Leucine + Phenylpyruvate  (cytosol)
   Genes: COBRAProtein322 [BGL52_RS07450]

9. aromatic amino acid aminotransferase tryptophan, EC 2.6.1.27
   4-Methyl-2-oxopentanoate + L-Tryptophan <-> Indolepyruvate + L-Leucine  (cytosol)
   Genes: COBRAProtein73 [BGL52_RS04045] or COBRAProtein109 [BGL52_RS07735] or COBRAProtein322 [BGL52_RS07450]

10. aromatic amino acid aminotransferase phenylalanine, EC 2.6.1.58
   Indolepyruvate + L-Phenylalanine <-> Phenylpyruvate + L-Tryptophan  (cytosol)
   Genes: COBRAProtein322 [BGL52_RS07450]

11. aromatic amino acid aminotransferase phenylalanine, EC 2.6.1.58
   (S)-3-Methyl-2-oxopentanoate + L-Phenylalanine <-> L-Isoleucine + Phenylpyruvate  (cytosol)
   Genes: COBRAProtein322 [BGL52_RS07450]

12. aromatic amino acid aminotransferase tryptophan, EC 2.6.1.27
   (S)-3-Methyl-2-oxopentanoate + L-Tryptophan <-> L-Isoleucine + Indolepyruvate  (cytosol)
   Genes: COBRAProtein73 [BGL52_RS04045] or COBRAProtein109 [BGL52_RS07735] or COBRAProtein322 [BGL52_RS07450]

13. chorismate mutase, EC 5.4.99.5
   Chorismate -> Prephenate  (cytosol)
   Genes: COBRAProtein550 [BGL52_RS02810]

14. L arogenate 2 oxoglutarate aminotransferase
   L-Arogenate + Oxaloacetate <-> L-Aspartate + Prephenate  (cytosol)
   Genes: COBRAProtein73 [BGL52_RS04045]

15. 3-phosphoshikimate 1-carboxyvinyltransferase, EC 2.5.1.19
   Phosphoenolpyruvate + Shikimate 5-phosphate <-> 5-O-(1-Carboxyvinyl)-3-phosphoshikimate + Phosphate  (cytosol)
   Genes: COBRAProtein511 [BGL52_RS13100]

16. amidase, EC 3.5.1.4
   H2O + (Indol-3-yl)acetamide <-> Indole-3-acetate + Ammonium  (cytosol)
   Genes: COBRAProtein632 [BGL52_RS14600] or COBRAProtein633 [BGL52_RS14985]

17. anthranilate synthase
   Chorismate + L-Glutamine -> Anthranilate + L-Glutamate + H+ + Pyruvate  (cytosol)
   Genes: COBRAProtein64 [BGL52_RS11135]

18. anthranilate phosphoribosyltransferase, EC 2.4.2.18
   Anthranilate + 5-Phospho-alpha-D-ribose 1-diphosphate -> Diphosphate + N-(5-Phospho-D-ribosyl)anthranilate  (cytosol)
   Genes: COBRAProtein634 [BGL52_RS03110]

19. phosphoribosylanthranilate isomerase, EC 5.3.1.24
   N-(5-Phospho-D-ribosyl)anthranilate <-> 1-(2-Carboxyphenylamino)-1-deoxy-D-ribulose 5-phosphate  (cytosol)
   Genes: COBRAProtein682 [BGL52_RS03100]

20. indole 3 glycerol phosphate synthase, EC 4.1.1.48
   1-(2-Carboxyphenylamino)-1-deoxy-D-ribulose 5-phosphate + H+ -> C-(3-Indolyl)-glycerol 3-phosphate + CO2 + H2O  (cytosol)
   Genes: COBRAProtein643 [BGL52_RS03105]

21. indole-3-glycerol-phosphate lyase, EC 4.1.2.8, 4.2.1.20
   C-(3-Indolyl)-glycerol 3-phosphate <-> Glyceraldehyde 3-phosphate + Indole  (cytosol)
   Genes: COBRAProtein653 [BGL52_RS03095] and COBRAProtein652 [BGL52_RS03090]

22. tryptophan synthase indole, EC 4.2.1.122, 4.2.1.20
   Indole + L-Serine -> H2O + L-Tryptophan  (cytosol)
   Genes: COBRAProtein653 [BGL52_RS03095] and COBRAProtein652 [BGL52_RS03090]

23. 3-dehydroquinate synthase, EC 4.2.3.4
   2-Dehydro-3-deoxy-D-arabino-heptonate 7-phosphate -> 3-Dehydroquinate + Phosphate  (cytosol)
   Genes: COBRAProtein688 [BGL52_RS13915]

24. 3 dehydroquinate dehydratase
   3-Dehydroquinate <-> 3-Dehydroshikimate + H2O  (cytosol)
   Genes: COBRAProtein672 [BGL52_RS12350]

25. shikimate dehdrogenase, EC 1.1.1.25
   3-Dehydroshikimate + H+ + NADPH <-> NADP+ + Shikimate  (cytosol)
   Genes: COBRAProtein489 [BGL52_RS02535] or COBRAProtein490 [BGL52_RS02545]

26. shikimate:NAD+ 3-oxidoreductase, EC 1.1.1.282
   3-Dehydroshikimate + H+ + NADH -> NAD+ + Shikimate  (cytosol)
   Genes: COBRAProtein490 [BGL52_RS02545]

Subsystem: Phenylalanine, tyrosine and tryptophan biosynthesis